An enzyme

Reaction
  ATP + hydrogenobyrinate a,c-diamide + Co2+ + H2O = ADP + phosphate + cob(II)yrinate a,c-diamide + H+

Reactions in KEGG
  Hydrogenobyrinate a,c diamide + Cobalt ion + ATP + H2O <=> Cob(II)yrinate a,c diamide + Orthophosphate + ADP + H+ (R05227)

Substrates
  ATP; hydrogenobyrinate a,c diamide; Co2+; H2O

Products
  ADP; phosphate; cob(II)yrinate a,c diamide; H+

Pathways
  Porphyrin metabolism (map00860)
  Metabolic pathways (map01100)

This enzyme is cobaltochelatase.
EC 6.6.1.2
Class: Ligases > Forming nitrogen-metal bonds > Forming coordination complexes
Systematic name: hydrogenobyrinate-a,c-diamide:cobalt cobalt-ligase (ADP-forming)
Also called: hydrogenobyrinic acid a,c-diamide cobaltochelatase; CobNST; CobNCobST; hydrogenobyrinic-acid-a,c-diamide:cobalt cobalt-ligase (ADP-forming)

Comment
  This enzyme, which forms part of the aerobic (late cobalt insertion) cobalamin biosynthesis pathway, is a type I chelatase, being heterotrimeric and ATP-dependent. It comprises two components, one of which corresponds to CobN and the other is composed of two polypeptides, specified by cobS and cobT in Pseudomonas denitrificans, and named CobST [1]. Hydrogenobyrinate is a very poor substrate. ATP can be replaced by dATP or CTP but the reaction proceeds more slowly. CobN exhibits a high affinity for hydrogenobyrinate a,c-diamide. The oligomeric protein CobST possesses at least one sulfhydryl group that is essential for ATP-binding. See EC 4.99.1.3, sirohydrochlorin cobaltochelatase, for the cobaltochelatase that participates in the anaerobic cobalamin biosynthesis pathway.

Orthologs
  cobaltochelatase CobS (cobS, K09882)
  cobaltochelatase CobN (cobN, K02230)
  cobaltochelatase CobT (cobT, K09883)

History
  EC 6.6.1.2 created 2004

References
  Debussche L et al. Assay, purification, and characterization of cobaltochelatase, a unique complex enzyme catalyzing cobalt insertion in hydrogenobyrinic acid a,c-diamide during coenzyme B12 biosynthesis in Pseudomonas denitrificans. J Bacteriol 174:7445-51 (1992) PMID:1429466
  Warren MJ et al. The biosynthesis of adenosylcobalamin (vitamin B12). Nat Prod Rep 19:390-412 (2002) PMID:12195810
